Pathway figure: Involvement of host and viral proteases in SARS-CoV-2 life cycle
Paper: Role of proteolytic enzymes in the COVID-19 infection and promising therapeutic approaches. Magda Gioia, et al. Biochem Pharmacol. 2020 Dec;182:114225-114225. PMC7501082, F2
Automatic matches of the figure's words to Homo sapiens gene names (unchecked): ACE2, FURIN, TMPRSS2

Caption: Diagram of the involvement of host and viral proteases in SARS-CoV-2 life cycle. Activation of coronavirus spike proteins by host cell proteases occurs at different stages in the viral life cycle and in different cell localizations. The ACE2-dependent infectious entry at the cell membrane is triggered through the S protein cleavage by host proteases: furin (1) and/or TMPRSS2 (2). Intracellular activation of S protein is mediated by cathepsin in lysosomes (3) and/or by Furin in trans-Golgi network (TGN) (4). After the receptor recognition, the viral genome is released into the cytoplasm of the host cell (5), RNA attaches directly to the host ribosome for translation of two polyproteins (not shown). Polyprotein (pp) maturation into mature fragments is catalysed by viral Cys proteases (Mpro and PL pro) (6). RNA is translated into DNA and inside the nucleus (N) replication amplifies the number of virus genome copies (7). The viral genome produces pps, which help to take command over host ribosomes for their own translation process; protein biosynthesis starts at the endoplasmic reticulum (ER) and follows the constitutive secretory pathway along Golgi compartments (8). The virion assembly occurs (9) and the newly packed viral particles can egress (10).
